Pathway figure: Scheme for triacylglycerol (a) and cholesterol ester synthesis (b)
Paper: Lipid Metabolism and HCV Infection. Paul Targett-Adams, et al. Viruses. 2010 May;2(5):1195-1217. PMC3187597, F1

Caption: Scheme for triacylglycerol (a) and cholesterol ester synthesis (b). For the synthesis of triacylglycerols, note that there is an alternative monoacylglycerol pathway for TAG synthesis in addition to the glycerol phosphate pathway shown in a []. In addition, fatty acids from diet are utilized for production of fatty acyl-CoAs as well as endogenously synthesized fatty acids. Abbreviations are as follows: ACAT, acyl-coenzyme A:cholesterol transferase; ACC, acetyl-CoA carboxylase; ACS, long-chain acyl-CoA synthetase; DGAT, diacylglycerol acyltransferase; FAS, fatty acid synthase; FPP, farnesyl pyrophosphate; GPAT, glycerol-3-phosphate acyltransferase; GPP, geranyl pyrophosphate; HMG-CoA, 3-hydroxy-3-methylglutaryl-CoA; IPP, isopentenyl pyrophosphate; LPAAT, lysophosphatidic acid acyltransferase; PPH-1, phosphatidate phosphohydrolase-1.
